D-glucopyranose (Homo sapiens): relations recorded in HumanCyc
These relations were computed from reaction records, so a cited paper may support only one of the underlying steps.

D-glucopyranose is produced from 3'-ketolactose [PMID 3109378]; aldehydo-D-glucose; alpha-D-Glcp-(1->4)-alpha-D-Glcp-(1->4)-D-Glcp; beta-D-glucoside; beta-D-glucosyl-N-acylsphingosine; beta-melibiose; flavonol 3-O-beta-D-glucoside [PMID 12594539]; isomaltose [PMID 17194452]; maltose [PMID 3049072, 3143729, 7018580, 12370436].
D-glucopyranose is used to produce D-glucono-1,5-lactone; adenosine 5'-monophosphate(2-).
D-glucopyranose reacts with ADP(3-).